nkx2.4b (ZFIN:ZDB-GENE-000830-1)
Organism: Danio rerio
Type: Gene Ontology causal activity model

Annotated activities:
- nkx2.4b acts causally upstream of or within thyroid gland development [PMID 14568547]
- nkx2.4b acts causally upstream of or within hypothalamus development [PMID 25520628]